Transcriptional regulator MntR (mntR, b0817, UniProt P0A9F1)

Organism: Escherichia coli K-12 MG1655
General function: transcription, DNA-templated
Specific function: In the presence of manganese, represses expression of mntH and mntS. Up-regulates expression of mntP.

Gene Ontology:
Function: cytoplasm; DNA binding; negative regulation of transcription, DNA-templated; positive regulation of DNA-templated transcription, initiation; sequence-specific DNA binding transcription factor activity; transcription, DNA-templated; transition metal ion binding